# hsa-miR-323a-5p

Organism: Mus musculus
Source: miRTarBase
Content: experimentally tested microRNA to target interactions; genes are those of the organism named

Weak evidence from HITS-CLIP聽, PMID 24038734 (1):
Socs6
